ARHGEF11 (Homo sapiens): relations recorded in Comparative Toxicogenomics Database
Pathway Commons computed the links between genes from records about chemicals. Many just mean that two genes share a chemical or a treatment in the cited papers.

ARHGEF11 is affected by 2-palmitoylglycerol [PMID 37199045]; CGP 52608 [PMID 28238834]; FR900359 [PMID 37730182]; acrylamide [PMID 32763439]; benzo[e]pyrene [PMID 30157460]; butanal [PMID 26079696]; caffeine [PMID 35688186]; coumarin [PMID 35688186]; crocidolite asbestos [PMID 17331233]; dicrotophos [PMID 28302478]; fasudil [PMID 26172442]; methapyrilene [PMID 30157460]; ozone [PMID 35430440]; paracetamol [PMID 26690555]; tacrolimus hydrate [PMID 29380240]; urethane [PMID 28818685].
ARHGEF11 is in a complex with RORA.